A pathway curated in 157 organisms.

Sub-pathway: L-glutamate and succinate from L-arginine
Step 1 of 5:
- Arginine N-succinyltransferase (EC 2.3.1.109), 51 proteins: succinyl-CoA + L-arginine = N(2)-succinyl-L-arginine + CoA + H(+)
- Arginine N-succinyltransferase subunit beta (EC 2.3.1.109), 1 protein: succinyl-CoA + L-arginine = N(2)-succinyl-L-arginine + CoA + H(+)
- Arginine N-succinyltransferase subunit alpha (EC 2.3.1.109), 1 protein: succinyl-CoA + L-arginine = N(2)-succinyl-L-arginine + CoA + H(+)
Step 2 of 5:
- N-succinylarginine dihydrolase (EC 3.5.3.23), 136 proteins: N(2)-succinyl-L-arginine + 2 H2O + 2 H(+) = N(2)-succinyl-L-ornithine + 2 NH4(+) + CO2
- N-succinylarginine dihydrolase 1 (EC 3.5.3.23), 1 protein: N(2)-succinyl-L-arginine + 2 H2O + 2 H(+) = N(2)-succinyl-L-ornithine + 2 NH4(+) + CO2
- N-succinylarginine dihydrolase 2 (EC 3.5.3.23), 1 protein: N(2)-succinyl-L-arginine + 2 H2O + 2 H(+) = N(2)-succinyl-L-ornithine + 2 NH4(+) + CO2
Step 3 of 5:
- Succinylornithine transaminase (EC 2.6.1.81), 46 proteins: N(2)-succinyl-L-ornithine + 2-oxoglutarate = N-succinyl-L-glutamate 5-semialdehyde + L-glutamate
- Succinylornithine transaminase/acetylornithine aminotransferase (EC 2.6.1.11, 2.6.1.81), 1 protein: N(2)-succinyl-L-ornithine + 2-oxoglutarate = N-succinyl-L-glutamate 5-semialdehyde + L-glutamate; N(2)-acetyl-L-ornithine + 2-oxoglutarate = N-acetyl-L-glutamate 5-semialdehyde + L-glutamate
Step 4 of 5:
- N-succinylglutamate 5-semialdehyde dehydrogenase (EC 1.2.1.71), 128 proteins: N-succinyl-L-glutamate 5-semialdehyde + NAD(+) + H2O = N-succinyl-L-glutamate + NADH + 2 H(+)
- N-succinylglutamate 5-semialdehyde dehydrogenase 1 (EC 1.2.1.71), 3 proteins: N-succinyl-L-glutamate 5-semialdehyde + NAD(+) + H2O = N-succinyl-L-glutamate + NADH + 2 H(+)
- N-succinylglutamate 5-semialdehyde dehydrogenase 2 (EC 1.2.1.71), 3 proteins: N-succinyl-L-glutamate 5-semialdehyde + NAD(+) + H2O = N-succinyl-L-glutamate + NADH + 2 H(+)
Step 5 of 5:
- Succinylglutamate desuccinylase (EC 3.5.1.96), 115 proteins: N-succinyl-L-glutamate + H2O = L-glutamate + succinate

Pathway: L-arginine degradation via AST pathway (amino-acid degradation).
